Text mining of the figure suggests these Homo sapiens genes: LYN, FYN, SYK, TRAF6, TYMP, NFATC1

Caption: Mechanisms via which TYMP promotes platelet activation and osteoclast differentiation. LYN and FYN bind to the cytoplasmic domain of one GPVI molecule, while the other GPVI molecule interacts with the FcRγ chain dimer, thereby initiating the GPVI signaling pathway. Activation of this pathway results in LYN and FYN stimulating the phosphorylation of ITAM and Syk, which in turn activates platelet activation. Concurrently, LYN inhibits collagen-induced platelet activation by promoting the phosphorylation of the immunoreceptor tyrosine inhibitory motif (ITIM) domain of platelet endothelial cell adhesion molecule 1 (PECAM1). TYMP binds to the phosphate group of p-LYN, dephosphorylating it and causing the loss of its ability to mediate PECAM-1/ITIM phosphorylation. This action attenuates LYN’s inhibitory function on collagen-induced platelet activation, thereby indirectly promoting platelet activation and contributing to thrombosis. In OC precursor cells, RANKL binds to the RANK receptor on OC precursors, leading to the recruitment of TRAF6, which activates NF-κB and AP-1 transcription factors, triggering downstream signaling pathways. This activation promotes the expression of c-Fos and NFATc1, key drivers of osteoclast differentiation. In TYMP-stimulated cells, the expression of FYN is significantly increased. TYMP activates FYN signaling, which subsequently promotes the activation of MAPK and NF-κB signaling pathways, thereby facilitating osteoclast differentiation
Paper: Thymidine phosphorylase in nucleotide metabolism: physiological functions and its implications in tumorigenesis and anti-cancer therapy. Bo Huang, et al. Front Immunol. 2025;16(NA). PMC12037492, F1
Pathway figure: Mechanisms via which TYMP promotes platelet activation and osteoclast differentiation
